A compound

[Properties]
* Formula: C16H11ClN4
* Exact mass: 294.0672
* Mol weight: 294.74

This compound is Estazolam.
KEGG compound C06981

[Comment]
* Same as: D00311

[Cross-references]
* CAS: 29975-16-4
* PubChem: 9195
